Pathway figure: Metabolic Rewiring in Cancer: Small Molecule Inhibitors in Colorectal Cancer Therapy
Paper: Metabolic Rewiring in Cancer: Small Molecule Inhibitors in Colorectal Cancer Therapy. Domiziana Masci, et al. Molecules. 2024 May;29(9). PMC11085455, F12
Candidate Homo sapiens genes, from OCR of the figure and alias matching: SLC7A5, GLS, GLS2, GLUD1, UGDH, H6PD, CRYL1, ATP8A2

Caption: Glutamine metabolic pathways in cancer cells
